Methylcrotonoyl-CoA carboxylase subunit alpha, mitochondrial (gene MCCC1, UniProt Q96RQ3, HMDBP00510, locus 3q27); also called 3-methylcrotonyl-CoA carboxylase 1, 3-methylcrotonyl-CoA carboxylase biotin-containing subunit, 3-methylcrotonyl-CoA:carbon dioxide ligase subunit alpha, MCCase subunit alpha

Organism: Homo sapiens
Type: enzyme
EC: 6.4.1.4
Location: Mitochondrion matrix
General function: Involved in catalytic activity
Domains: Biotin_carb_C (PF02785), Biotin_lipoyl (PF00364), CPSase_L_chain (PF00289), CPSase_L_D2 (PF02786)

Reactions
reaction R04138 (experimental data)

Pathways
2-Methyl-3-Hydroxybutryl CoA Dehydrogenase Deficiency (SMP00137); 3-Hydroxy-3-Methylglutaryl-CoA Lyase Deficiency (SMP00138); 3-hydroxyisobutyric acid dehydrogenase deficiency (SMP00521); 3-hydroxyisobutyric aciduria (SMP00522); 3-Methylcrotonyl Coa Carboxylase Deficiency Type I (SMP00237); 3-Methylglutaconic Aciduria Type I (SMP00139); 3-Methylglutaconic Aciduria Type III (SMP00140); 3-Methylglutaconic Aciduria Type IV (SMP00141); Beta-Ketothiolase Deficiency (SMP00173); Isobutyryl-coa dehydrogenase deficiency (SMP00523); Isovaleric acidemia (SMP00524); Isovaleric Aciduria (SMP00238); L-leucine degradation; Maple Syrup Urine Disease (SMP00199); Methylmalonate Semialdehyde Dehydrogenase Deficiency (SMP00384); Methylmalonic Aciduria (SMP00200); Propionic Acidemia (SMP00236); Valine, leucine and isoleucine degradation (map00280); Valine, leucine and isoleucine degradation (map00280)

Associated metabolites
3-Methylcrotonyl-CoA; 3-Methylglutaconyl-CoA; Biotin (PMID 16773504); Cer(d18:1/16:0); Adenosine triphosphate; ADP; Phosphate; (E)-2-Methylglutaconic acid (PMID 7059658); Hydrogen carbonate

Gene Ontology
Biological process: biotin metabolic process; leucine catabolic process
Cellular component: mitochondrial inner membrane; mitochondrial matrix
Function: ligase activity; vitamin binding; biotin binding; atp binding; adenyl ribonucleotide binding; adenyl nucleotide binding; purine nucleoside binding; nucleoside binding; catalytic activity; binding
Molecular function: methylcrotonoyl-CoA carboxylase activity; metal ion binding; ATP binding; biotin binding; biotin carboxylase activity
Process: metabolic process

References
PMID 14702039, PMID 15489334, PMID 11170888, PMID 11181649, PMID 11406611, PMID 11401427